mRNA-capping enzyme (gene RNGTT, UniProt O60942, HMDBP01080, locus 6q16); also called GTP--RNA guanylyltransferase, GTase, HCAP1, HCE, Polynucleotide 5'-triphosphatase, TPase, mRNA 5'-triphosphatase, mRNA guanylyltransferase

Organism: Homo sapiens
EC: 3.6.1.74, 2.7.7.50
Location: Nucleus
General function: Involved in phosphatase activity
Specific function: Bifunctional mRNA-capping enzyme exhibiting RNA 5'-triphosphatase activity in the N-terminal part and mRNA guanylyltransferase activity in the C-terminal part. Catalyzes the first two steps of cap formation: by removing the gamma-phosphate from the 5'-triphosphate end of nascent mRNA to yield a diphosphate end, and by transferring the gmp moiety of GTP to the 5'-diphosphate terminus.
Domains: DSPc (PF00782), mRNA_cap_C (PF03919), mRNA_cap_enzyme (PF01331)

Reactions
A 5'-phosphopolynucleotide + Water = a polynucleotide + Phosphate (experimental data)
Guanosine triphosphate + (5')pp-Pur-mRNA = Pyrophosphate + G(5')ppp-Pur-mRNA (experimental data)

Pathways
mRNA surveillance pathway (map03015)

Associated metabolites
Guanosine triphosphate; Pyrophosphate; Phosphate; Water; Isopropyl alcohol (PMID 10592235)

Gene Ontology
Biological process: virus-host interaction; viral reproduction; transcription from RNA polymerase II promoter; peptidyl-tyrosine dephosphorylation; 7-methylguanosine mRNA capping
Cellular component: nucleoplasm
Component: organelle; membrane-bounded organelle; intracellular membrane-bounded organelle; nucleus
Function: hydrolase activity, acting on ester bonds; catalytic activity; hydrolase activity; transferase activity; transferase activity, transferring phosphorus-containing groups; phosphoric ester hydrolase activity; phosphatase activity; phosphoprotein phosphatase activity; protein tyrosine phosphatase activity; nucleotidyltransferase activity; nucleotide phosphatase activity; polynucleotide 5'-phosphatase activity; guanylyltransferase activity; rna guanylyltransferase activity; mrna guanylyltransferase activity; protein tyrosine/serine/threonine phosphatase activity
Molecular function: GTP binding; protein tyrosine phosphatase activity; protein tyrosine/serine/threonine phosphatase activity; mRNA guanylyltransferase activity; polynucleotide 5'-phosphatase activity
Process: metabolic process; cellular metabolic process; phosphorus metabolic process; phosphate metabolic process; dephosphorylation; protein amino acid dephosphorylation; macromolecule metabolic process; cellular macromolecule metabolic process; rna metabolic process; rna processing; mrna processing; mrna capping

References
PMID 14574404, PMID 15489334, PMID 17081983, PMID 9371772, PMID 9512541, PMID 9473487, PMID 9705270, PMID 10421630, PMID 11278368